LtbR regulon
Rhodococcus erythropolis PR4, RegPrecise 3

Biological process: Leucine biosynthesis
Regulator family: IclR
Regulator locus tag: RER_24070
Regulog: LtbR - Nocardiaceae
Regulator type: Transcription factor
Regulation mode: repressor
Size: 3 genes in 2 operons
Method: comparative genomics reconstruction; positions are relative to the first gene's start codon

Regulated operons:
Operon ltbR
  Site: TATGCGAGAAACTGGTATC at -24 (score 5.8)
  ltbR (RER_24070): Leucine and tryptophan biosynthesis transcriptional regulator LtbR, IclR family
Operon leuC-leuD
  Site: GATACCAGTTTCTCGCATA at -173 (score 5.8)
  leuC (RER_24080): 3-isopropylmalate dehydratase large subunit (EC 4.2.1.33)
  leuD (RER_24090): 3-isopropylmalate dehydratase small subunit (EC 4.2.1.33)
